allocryptopine
Homo sapiens, Comparative Toxicogenomics Database, MeSH C109505

Allocryptopine results in increased expression of mRNA:
- CYP1A1, CYP1A2 (PMID 21419197)
